Left side:
- carnosine [carnosine zwitterion] (outside): CHEBI:57485; formula C9H14N4O3, charge 0; SMILES [NH3+]CCC(=O)N[C@@H](Cc1c[nH]cn1)C(=O)[O-]
- n x H(+) [hydron] (outside): CHEBI:15378; formula H, charge 1; SMILES [H+]
Right side:
- carnosine [carnosine zwitterion] (inside): CHEBI:57485; formula C9H14N4O3, charge 0; SMILES [NH3+]CCC(=O)N[C@@H](Cc1c[nH]cn1)C(=O)[O-]
- n x H(+) [hydron] (inside): CHEBI:15378; formula H, charge 1; SMILES [H+]
Reaction SMILES (left to right): [NH3+]CCC(=O)N[C@@H](CC1=CNC=N1)C(=O)[O-].[H+].[H+].[H+].[H+].[H+]>>[NH3+]CCC(=O)N[C@@H](CC1=CNC=N1)C(=O)[O-].[H+].[H+].[H+].[H+].[H+]
Status: approved, transport across a membrane, chemically balanced.

Enzymes curated in Swiss-Prot (8 proteins, 5 organisms):
- Homo sapiens (Human): SLC15A3, Solute carrier family 15 member 3 (Q8IY34; physiological direction left-to-right; experimental; PMID:31073693); SLC15A4, Solute carrier family 15 member 4 (Q8N697; physiological direction left-to-right; experimental; PMID:16289537, PMID:31073693)
- Bos taurus (Bovine): SLC15A4, Solute carrier family 15 member 4 (A6QQL0; physiological direction left-to-right; by similarity)
- Mus musculus (Mouse): Slc15a3, Solute carrier family 15 member 3 (Q8BPX9; physiological direction left-to-right; by similarity); Slc15a4, Solute carrier family 15 member 4 (Q91W98; physiological direction left-to-right; by similarity)
- Rattus norvegicus (Rat): Slc15a4, Solute carrier family 15 member 4 (O09014; physiological direction left-to-right; by similarity); Slc15a3, Solute carrier family 15 member 3 (Q924V4; physiological direction left-to-right; by similarity)
- Xenopus laevis (African clawed frog): slc15a4, Solute carrier family 15 member 4 (Q68F72; physiological direction left-to-right; by similarity)

Literature: PMID:9092568, PMID:16289537, PMID:29224352

These participants make up RHEA:76383: carnosine(out) + n H(+)(out) = carnosine(in) + n H(+)(in)
General form of 1 reaction(s):
- carnosine(out) + H(+)(out) = carnosine(in) + H(+)(in) (RHEA:64404)
